Wasf1 (MGI:MGI:1890563)
GO-CAM causal activity model. Organism: Mus musculus.

Annotated activities:
- Wasf1 acts causally upstream of or within lamellipodium morphogenesis (occurs in megakaryocyte) [PMID 17664349]
- Wasf1 has protein binding; input Bad [PMID 12931191]
- Wasf1 has protein binding; input Ppp1cc [PMID 12931191]
Other statements:
- Wasf1 (located in cytoplasm (part of megakaryocyte)) [PMID 17664349]
- Wasf1 (located in lamellipodium) [PMID 15148305]
- Wasf1 (located in mitochondrial outer membrane (part of hepatocyte)) [PMID 12931191]
- Wasf1 (located in mitochondrion (part of fibroblast)) [PMID 12931191]
- Wasf1 (located in mitochondrion (part of hepatocyte)) [PMID 12931191]